RHEA:11264: NAD(P)H oxidase (H2O2-forming)

Enzyme classification: EC 1.6.3.1, NAD(P)H oxidase (H2O2-forming); EC 1.6.3.3, NADH oxidase (H2O2-forming)
Equation: NADH + O2 + H(+) = H2O2 + NAD(+)
Left side:
- NADH [NADH(2−)]: CHEBI:57945; formula C21H27N7O14P2, charge -2; SMILES NC(=O)C1=CN([C@@H]2O[C@H](COP(=O)([O-])OP(=O)([O-])OC[C@H]3O[C@@H](n4cnc5c(N)ncnc54)[C@H](O)[C@@H]3O)[C@@H](O)[C@H]2O)C=CC1
- O2 [dioxygen]: CHEBI:15379; formula O2, charge 0; SMILES O=O
- H(+) [hydron]: CHEBI:15378; formula H, charge 1; SMILES [H+]
Right side:
- H2O2 [hydrogen peroxide]: CHEBI:16240; formula H2O2, charge 0; SMILES OO
- NAD(+) [NAD(1−)]: CHEBI:57540; formula C21H26N7O14P2, charge -1; SMILES NC(=O)c1ccc[n+]([C@@H]2O[C@H](COP(=O)([O-])OP(=O)([O-])OC[C@H]3O[C@@H](n4cnc5c(N)ncnc54)[C@H](O)[C@@H]3O)[C@@H](O)[C@H]2O)c1
Reaction SMILES (left to right): NC(=O)C1=CN([C@@H]2O[C@H](COP(=O)([O-])OP(=O)([O-])OC[C@H]3O[C@@H](N4C=NC5=C4N=CN=C5N)[C@H](O)[C@@H]3O)[C@@H](O)[C@H]2O)C=CC1.O=O.[H+]>>[H]OO[H].NC(=O)C1=CC=C[N+]([C@@H]2O[C@H](COP(=O)([O-])OP(=O)([O-])OC[C@H]3O[C@@H](N4C=NC5=C4N=CN=C5N)[C@H](O)[C@@H]3O)[C@@H](O)[C@H]2O)=C1
Status: approved, chemically balanced.
Gene Ontology function: GO:0016174 NAD(P)H oxidase H2O2-forming activity
Cross-references: MetaCyc RXN-10745; KEGG R07171

Enzymes curated in Swiss-Prot (19 proteins, 12 organisms):
- Canis lupus familiaris (Dog) (Canis familiaris): DUOX1, Dual oxidase 1 (Q9MZF4; experimental; PMID:11822874)
- Drosophila melanogaster (Fruit fly): Pyroxd1, tRNA ligase complex-associated NAD(P)H dehydrogenase PYROXD1 (Q9VIP2; by similarity); Duox, Dual oxidase (Q9VQH2; experimental; PMID:16272120)
- Homo sapiens (Human): PYROXD1, tRNA ligase complex-associated NAD(P)H dehydrogenase PYROXD1 (Q8WU10; experimental; PMID:33930333, PMID:40069351); DUOX2, Dual oxidase 2 (Q9NRD8; experimental; PMID:15972824); DUOX1, Dual oxidase 1 (Q9NRD9; experimental; PMID:15972824)
- Rhodococcus jostii (strain RHA1): RHA1_ro01869, 3-hydroxybenzoate 6-hydroxylase (Q0SFK6; physiological direction left-to-right; experimental; PMID:22207056, PMID:28670303)
- Sus scrofa (Pig): DUOX2, Dual oxidase 2 (Q8HZK2; experimental; PMID:15972824); DUOX1, Dual oxidase 1 (Q8HZK3; by similarity)
- Bos taurus (Bovine): PYROXD1, tRNA ligase complex-associated NAD(P)H dehydrogenase PYROXD1 (A7YVH9; by similarity)
- Caenorhabditis elegans: bli-3, Dual oxidase 1 (O61213; by similarity)
- Danio rerio (Zebrafish) (Brachydanio rerio): pyroxd1, tRNA ligase complex-associated NAD(P)H dehydrogenase PYROXD1 (Q6PBT5; by similarity)
- Dictyostelium discoideum (Social amoeba): pyroxd1, tRNA ligase complex-associated NAD(P)H dehydrogenase PYROXD1 (Q54H36; by similarity)
- Mus musculus (Mouse): Duox1, Dual oxidase 1 (A2AQ92; by similarity); Pyroxd1, tRNA ligase complex-associated NAD(P)H dehydrogenase PYROXD1 (Q3TMV7; by similarity)
- Pongo abelii (Sumatran orangutan) (Pongo pygmaeus abelii): PYROXD1, tRNA ligase complex-associated NAD(P)H dehydrogenase PYROXD1 (Q5REJ2; by similarity)
- Rattus norvegicus (Rat): Pyroxd1, tRNA ligase complex-associated NAD(P)H dehydrogenase PYROXD1 (Q68FS6; by similarity); Duox1, Dual oxidase 1 (Q8CIY2; by similarity); Duox2, Dual oxidase 2 (Q9ES45; by similarity)

Literature: PMID:10401672, PMID:10601291, PMID:1995628, PMID:12110737, PMID:10806195, PMID:11822874
